BPMC
Danio rerio, Comparative Toxicogenomics Database, MeSH C019276

BPMC results in decreased expression of mRNA:
- ache, elavl3, gap43, manf, mbpa, shha, syn2a, tuba1b (PMID 32247646)

BPMC results in decreased activity of protein:
- ache (PMID 32247646)

BPMC results in increased expression of mRNA:
- baxa (PMID 32247646)

BPMC results in increased activity of protein:
- casp9 (PMID 32247646)

Effects on cell and tissue processes:
- BPMC results in increased apoptotic process, in Embryo, Nonmammalian, Brain (PMID 32247646)
- BPMC results in increased cysteine-type endopeptidase activity, in Embryo, Nonmammalian (PMID 32247646)
- BPMC affects embryo development, in Embryo, Nonmammalian, Tail (PMID 32247646)
- BPMC affects embryo development, in Embryo, Nonmammalian, Torso (PMID 32247646)
- BPMC affects embryo development, in Embryo, Nonmammalian, Muscles (PMID 32247646)
- BPMC affects embryo development, in Embryo, Nonmammalian, Pericardium (PMID 32247646)
- BPMC affects embryonic appendage morphogenesis, in Embryo, Nonmammalian, Tail (PMID 32247646)
- BPMC affects embryonic liver development, in Embryo, Nonmammalian, Liver (PMID 32247646)
- BPMC results in increased inflammatory response, in Embryo, Nonmammalian, Spinal Cord (PMID 32247646)
- BPMC results in decreased larval locomotory behavior, in Embryo, Nonmammalian (PMID 32247646)
- BPMC results in decreased myelination, in Embryo, Nonmammalian (PMID 32247646)
- BPMC results in increased neuron death, in Embryo, Nonmammalian, Ganglia, Sensory (PMID 32247646)
- BPMC results in increased neuron death, in Embryo, Nonmammalian, Motor Neurons (PMID 32247646)
- BPMC affects reactive oxygen species metabolic process, in Embryo, Nonmammalian (PMID 32247646)
- [BPMC affects reactive oxygen species metabolic process] which results in increased abundance of Reactive Oxygen Species, in Embryo, Nonmammalian (PMID 32247646)
- BPMC affects regulation of heart rate, in Embryo, Nonmammalian, Heart (PMID 32247646)
